Fam57b (Ceramide synthase, Q7TNV1, 1), Mus musculus
===================================================

Lipid metabolism enzyme curated in SwissLipids (SLP:000001109). Curated reactions: 2.

- sphing-4-enine + octadecanoyl-CoA => CoA + H+ + N-(octadecanoyl)-sphing-4-enine [RHEA:36692]
- octadecasphing-4-enine + eicosanoyl-CoA => N-(eicosanoyl)-sphing-4-enine + CoA + H+ [RHEA:45285]